Reaction: L-arogenate:NAD+ oxidoreductase
KEGG reaction R00732

## Equation
L-Arogenate + NAD+ <=> L-Tyrosine + CO2 + NADH + H+

## Compounds
NAD+ (C00003, C21H28N7O14P2)
NADH (C00004, C21H29N7O14P2)
CO2 (C00011, CO2)
H+ (C00080, H)
L-Tyrosine (C00082, C9H11NO3)
L-Arogenate (C00826, C10H13NO5)

## Substrate-product pairs
NAD+ / NADH (RC00001)
L-Tyrosine / L-Arogenate (RC00125)

## Pathways
Phenylalanine, tyrosine and tryptophan biosynthesis (map00400)
Metabolic pathways (map01100)
Biosynthesis of secondary metabolites (map01110)
Biosynthesis of amino acids (map01230)

## Modules
Tyrosine biosynthesis, chorismate => arogenate => tyrosine (M00040)

## Enzymes
arogenate dehydrogenase (EC 1.3.1.43)
arogenate dehydrogenase [NAD(P)+] (EC 1.3.1.79)

## Orthologs
cyclohexadieny/prephenate dehydrogenase (tyrC, K00220)
cyclohexadieny/prephenate dehydrogenase / 3-phosphoshikimate 1-carboxyvinyltransferase (K24018)

## Comment
NADP+ (ec 1.3.1.79, see R00733)

## Cross-references
RHEA: 12259
